RPL21P4 (Homo sapiens): relations recorded in Comparative Toxicogenomics Database

RPL21P4 is affected by 5-fluorouracil [PMID 16101138].